# Viscidulin B
KEGG compound C09587

Properties
- Formula: C17H22O5
- Exact mass: 306.1467
- Mol weight: 306.35

Classification
- Phytochemical compounds > Terpenoids > Sesquiterpenoids (C15) > Guaianolide

Cross-references
- CAS: 35144-10-6
- PubChem: 11778
- KNApSAcK: C00003392
- NIKKAJI: J19.176K
